# dTDP-3-amino-3,6-dideoxy-alpha-D-glucopyranose transaminase
KEGG ortholog K24250
Symbol: qdtB
EC: 2.6.1.89

Reactions catalysed:
* dTDP-3-oxo-6-deoxy-D-glucose + L-Glutamate <=> dTDP-3-amino-3,6-dideoxy-D-glucose + 2-Oxoglutarate (R06423)

Pathways:
* O-Antigen nucleotide sugar biosynthesis (map00541)
* Metabolic pathways (map01100)
* Biosynthesis of nucleotide sugars (map01250)

Modules:
* dTDP-Qui3NAc biosynthesis, Glc-1P => dTDP-Qui3NAc (M01024)

Functional classification:
* Enzymes > 2. Transferases > 2.6  Transferring nitrogenous groups > 2.6.1  Transaminases > 2.6.1.89  dTDP-3-amino-3,6-dideoxy-alpha-D-glucopyranose transaminase

Cross-references:
* COG: COG0399

References:
* Pfostl A et al. Biosynthesis of dTDP-3-acetamido-3,6-dideoxy-alpha-D-glucose. Biochem J 410:187-94 (2008) doi:10.1042/BJ20071044
